Picrotin
KEGG compound C09528

[Properties]
- Formula: C15H18O7
- Exact mass: 310.1053
- Mol weight: 310.30

[Classification]
- Phytochemical compounds > Terpenoids > Sesquiterpenoids (C15) > Others

[Cross-references]
- CAS: 21416-53-5
- PubChem: 11719
- ChEBI: 8205
- KNApSAcK: C00003349
- J-GLOBAL: J55.717J
